Kinetic measurements of one enzymatic reaction
Aiptasia pallida: nitric-oxide synthase (EC 1.14.13.39). Source: Characterisation of nitric oxide synthase activity in the tropical sea anemone Aiptasia pallida (PMID 10904861).
  forward direction; tissue epidermal cell; rate law Michaelis-Menten; 25 °C; Vmax 4.933e-08 mol s^-1 g^-1, concentration(NADPH) 0.001 M, Km(L-Arginine) 1.905e-05 M, concentration(L-Arginine) 1e-08 to 0.001 M
Bacillus subtilis: nitric-oxide synthase [NAD(P)H] (EC 1.14.14.47).
  forward direction; recombinant; pH 7.6, 25 °C; kcat 0.001833 ± 0.0001667 s^-1, Km(Tetrahydrobiopterin) 1e-07 ± 2e-08 M, Kd(L-Arginine) 5e-05 ± 5e-06 M, concentration(L-Arginine) 0.005 M
Bacillus subtilis: nitric-oxide synthase [NAD(P)H] (EC 1.14.14.47), nos (O34453). Source: Direct evidence for nitric oxide production by a nitric-oxide synthase-like protein from Bacillus subtilis (PMID 11856757).
  forward direction; cofactor 5,6,7,8-Tetrahydrofolate; recombinant; pH 7.6, 25 °C; concentration(L-Arginine) 0.005 M, kcat 0.001833 ± 0.0001667 s^-1, Km(5,6,7,8-Tetrahydrofolate) 4e-07 ± 5e-08 M
Oncorhynchus mykiss: nitric-oxide synthase (EC 1.14.13.39), nos2 (Q92091). Source: Molecular and kinetic characterization and cell type location of inducible nitric oxide synthase in fish (PMID 10938256).
  forward direction; tissue head kidney; rate law Michaelis-Menten; pH 7.4, 37 °C; specific enz. activity 1.765e-09 ± 4.667e-11 mol s^-1 g^-1, concentration(unknown compound) 0.25 mg/ml, Km(L-Arginine) 1.193e-05 ± 3.9e-07 M, concentration(NADPH) 0.001 M, kcat/Km(L-Arginine) 1.48e-07 ± 4.833e-09 l s^-1, Vmax 1.962e-13 ± 7.5e-15 mol/s, concentration(L-Arginine) 0 to 0.00035 M
  forward direction; tissue liver; rate law Michaelis-Menten; pH 7.4, 37 °C; concentration(unknown compound) 0.25 mg/ml, concentration(NADPH) 0.001 M, Km(L-Arginine) 1.107e-05 ± 4e-07 M, specific enz. activity 4.49e-10 ± 1.35e-11 mol s^-1 g^-1, Vmax 5e-14 ± 1.833e-15 mol/s, concentration(L-Arginine) 0 to 0.00035 M, kcat/Km(L-Arginine) 4.05e-08 ± 1.5e-09 l s^-1
Rattus norvegicus: nitric-oxide synthase (EC 1.14.13.39).
  forward direction; rate law Competitive inhibition; recombinant; pH 7.4, 37 °C; concentration(L-Arginine) 0.00025 M, kinact 0.0001667 s^-1, concentration(Agmatine) 0 to 0.0005 M, Ki(Agmatine) 2.9e-05 M
Rattus norvegicus: nitric-oxide synthase (EC 1.14.13.39), Nos1 (P29476). Source: Kinetic characteristics of nitric oxide synthase from rat brain (PMID 1695842).
  forward direction; tissue forebrain; inhibited by N-Monomethyl-L-arginine; rate law Competitive inhibition; pH 7.2, 37 °C; concentration(NADPH) 0.001 M, Vmax 7.167e-10 ± 1.417e-10 mol s^-1 g^-1, Ki(N-Monomethyl-L-arginine) 6.6e-07 ± 1.3e-07 M, concentration(N-Monomethyl-L-arginine) 0 to 1e-05 M, Km(L-Arginine) 8.4e-06 ± 2.7e-06 M, concentration(L-Arginine) 0 to 0.0005 M
  forward direction; tissue forebrain; inhibited by N(G)-Nitro-L-arginine; rate law Competitive inhibition; pH 7.2, 37 °C; Km(L-Arginine) 8.4e-06 ± 2.7e-06 M, concentration(L-Arginine) 0 to 0.0005 M, concentration(NADPH) 0.001 M, Vmax 7.167e-10 ± 1.417e-10 mol s^-1 g^-1, concentration(N(G)-Nitro-L-arginine) 0 to 5e-06 M, Ki(N(G)-Nitro-L-arginine) 4.4e-07 ± 2.2e-07 M
  forward direction; tissue forebrain; inhibited by N(G)-Iminoethylornithine; rate law Competitive inhibition; pH 7.2, 37 °C; concentration(N(G)-Iminoethylornithine) 0 to 5e-06 M, Vmax 7.167e-10 ± 1.417e-10 mol s^-1 g^-1, concentration(NADPH) 0.001 M, Km(L-Arginine) 8.4e-06 ± 2.7e-06 M, concentration(L-Arginine) 0 to 0.0005 M, Ki(N(G)-Iminoethylornithine) 1.2e-06 ± 4.9e-07 M
Rattus norvegicus: nitric-oxide synthase (EC 1.14.13.39), Nos3 (Q62600). Source: An improved assay for measurement of nitric oxide synthase activity in biological tissues (PMID 9683508).
  forward direction; tissue heart; rate law Michaelis-Menten; pH 7.4, 37 °C; Km(L-Arginine) 3.2e-06 M, concentration(L-Arginine) 0 to 1.6e-05 M, concentration(NADPH) 0.003 M, Vmax 4e-11 mol s^-1 g^-1
  forward direction; tissue heart; inhibited by N-Nitroarginine methyl ester; concentration(L-Arginine) 1e-05 M, concentration(N-Nitroarginine methyl ester) 0 to 0.00025 M, Vmax 4e-11 mol s^-1 g^-1, concentration(NADPH) 0.003 M, IC50(N-Nitroarginine methyl ester) 3.5e-06 M

Reaction: H+ + L-Arginine + NADPH + O2 <-> NADP+ + L-Citrulline + Nitric oxide (SABIO-RK)
MetaNetX Reaction: MNXR133914